The effects of chemerin in rats in the development of intervertebral disc degeneration
Chemerin facilitates intervertebral disc degeneration via TLR4 and CMKLR1 and activation of NF-kB signaling pathway. Sunli Hu, et al. Aging (Albany NY). 2020 Jun 30;12(12):11732-11753. PMC7343479, F8

Schematic illustration of the effects of chemerin in rats in the development of intervertebral disc degeneration.

Candidate Homo sapiens genes, from OCR of the figure and alias matching: TLR1, TLR3, TLR4, TLR5, TLR6, TLR8, TLR9, TLR2, TLR7, TLR10, AKT2, AKT3, AKT1, IVD
